# LAT2-ITGB1 complex

Organism: Homo sapiens
Source: CORUM
Cell line: epithelium
Purification: coimmunoprecipitation
Reference: PMID 11507094

CD98-beta1 integrin association is required for focal adhesion kinase-dependent phosphoinositol 3-hydroxykinase activation and cellular transformation.

Subunits (2):
- ITGB1 (integrin subunit beta 1): Integrin beta-1
- SLC7A8 (solute carrier family 7 member 8): Large neutral amino acids transporter small subunit 2

Functions: cell-cell adhesion
